Cell cycle map: CYCLINA module
Atlas of Cancer Signalling Network. Organism: Homo sapiens.

CYCLIN A module Cyclin A2 binds to and activates the cyclin-dependent kinases CDK2. The activity of the complex rises at the end of G1 phase and drops at metaphase (PMID:15840442). At the G2/M transition, both E2F1 and DP1 are phosphorylated by CycA2/CDK2 in the active E2F1/DP1/PCAF complex (PMID:16135794). Activation of CycA2/CDK2 leads to the end of E2F1-mediated transcription (PMID:15840440).

Reactions and influences:
- CDK2:cyclin A2 [nucleus] => CDK2 {phosphorylated at Thr160}:cyclin A2 [nucleus] (catalysed by CDK7 {phosphorylated at Thr170}:cyclin H:MNAT1 [nucleus]; CDK activity activated by its phosphorylation by CAK-complex; PMID 11959850)
- E2F1/DP1*/PCAF (DP1:PCAF:E2F1 {acetylated at Lys}) [nucleus] => E2F1/DP1*/PCAF (DP1 {phosphorylated}:PCAF:E2F1 {phosphorylated, acetylated at Lys}) [nucleus] (catalysed by CDK2 {phosphorylated at Thr160}:cyclin A2 [nucleus]; Phosphorylation of E2F1 leads to the end of transcription stimulation. Phosphorylation of DP-1 induce the diminution of the binding of E2F to the DNA (leading to the end of its activation). Phosphorylation of both DP-1 and E2F1 Phosphorylation of E2F-1, 2, 3a and 3b by cyclin A/CDK2 induce E2F degradation. Phosphorylation of E2F1 on Ser-375 increases its binding affinity for pRb.; PMID 15840440, 15133492, 9556498, 15123636, 16135794, 11980909, 16213134)
- p107 [nucleus] + CDK2:cyclin A2 [nucleus] => cyclin A2*/CDK2/p107 (CDK2:cyclin A2:p107) [nucleus] (association; PMID 15456871, 12006580, 11237530)
- p130 {phosphorylated} [nucleus] + CDK2:cyclin A2 [nucleus] => cyclin A2*/CDK2/p130 (CDK2:cyclin A2:p130 {phosphorylated}) [nucleus] (association; p130 binds to and inhibits cyclinA-CDK2, independantly of its phosphorylation state.; PMID 15456871, 12006580, 11237530)
- CDK2:cyclin A2 [nucleus] + p27Kip1 [nucleus] => CDK2/cyclin A2*/CDKN1B (CDK2:cyclin A2:p27Kip1) [nucleus] (association; Complex cyclinA-CDK2 inhibited by its interaction with CKI; PMID 10385618)
- cyclin A2 [nucleus] => (degraded) (catalysed by APC:CDC20 {phosphorylated} [nucleus], APC/CDH1 (APC:CDH1) [nucleus]; Degradation during G1 by APC/C(FZR1) Degradation during M by APC/C(CDC20); PMID 15840442, 15577895)
- cyclin A2 [nucleus] + CDK2 [nucleus] => CDK2:cyclin A2 [nucleus] (association)
- p21Cip [nucleus] => p21Cip {phosphorylated at Thr57} [nucleus] (catalysed by CDK2:cyclin A2 [nucleus]; PMID 15798220)

Genes: APC, CDC20, TFDP1, KAT2B, CDK2, CCNA1, CCNA2, E2F1, CDK7, CCNH, MNAT1, CDKN1B, FZR1, RBL1, RBL2, CDKN1A